Reaction: malonyl-CoA:4-coumaroyl-CoA malonyltransferase(cyclizing)
KEGG reaction R01613

Equation:
p-Coumaroyl-CoA + 3 Malonyl-CoA <=> Naringenin chalcone + 4 CoA + 3 CO2

Compounds:
- CoA (C00010, C21H36N7O16P3S)
- CO2 (C00011, CO2)
- Malonyl-CoA (C00083, C24H38N7O19P3S)
- p-Coumaroyl-CoA (C00223, C30H42N7O18P3S)
- Naringenin chalcone (C06561, C15H12O5)

Substrate-product pairs:
- CoA / Malonyl-CoA (RC00004)
- CoA / p-Coumaroyl-CoA (RC00004)
- p-Coumaroyl-CoA / Naringenin chalcone (RC02726)

Pathways:
- Flavonoid biosynthesis (map00941)
- Metabolic pathways (map01100)
- Biosynthesis of secondary metabolites (map01110)

Modules:
- Flavanone biosynthesis, phenylalanine => naringenin (M00137)

Enzymes:
- chalcone synthase (EC 2.3.1.74)

Orthologs:
- chalcone synthase (CHS, K00660): Arabidopsis TT4

Comment:
- multi-step reaction

Cross-references:
- RHEA: 11131
